Organism: Mammalia
Source: CORUM
Purification: coimmunoprecipitation; fluorescent resonance energy transfer
Reference: PMID 28603497

Subunits (4):
- CACNA2D1: Voltage-dependent calcium channel subunit alpha-2/delta-1
- Cacna1b: Voltage-dependent N-type calcium channel subunit alpha
- SIGMAR1: Sigma non-opioid intracellular receptor 1
- CACNB1: Voltage-dependent L-type calcium channel subunit beta-1

Complex: SIGMAR1-Cacna1b-CACNB1-CACNA2D1 complex
Functions: regulation of voltage-gated calcium channel activity
